3 reactions in ModelSEED biochemistry, ordered through shared intermediates.

1. unnamed reaction (rxn44866): O2 + alpha-Amyrin + Reduced flavin <=> H2O + H+ + Flavin + urs-12-ene-3,28-diol
2. unnamed reaction (rxn46766): O2 + Reduced flavin + urs-12-ene-3,28-diol <=> 2 H2O + H+ + Flavin + ursolic aldehyde
3. unnamed reaction (rxn44683): O2 + Reduced flavin + ursolic aldehyde <=> H2O + 2 H+ + Ursolic acid + Flavin

Name of this MetaCyc pathway: ursolate biosynthesis
Classes: Triterpenoid Biosynthesis; Terpenoid Biosynthesis; Secondary Metabolite Biosynthesis